isoflavone 7-O-glucosyltransferase
Rhea reaction RHEA:56344

Enzyme classification: EC 2.4.1.170, isoflavone 7-O-glucosyltransferase
Equation: a 7-hydroxyisoflavone + UDP-alpha-D-glucose = a 7-hydroxyisoflavone 7-O-beta-D-glucoside + UDP + H(+)
Left side:
- a 7-hydroxyisoflavone [7-hydroxyisoflavones]: CHEBI:55465; formula C15HO3R9, charge 0; SMILES *c1oc2c(*)c(O)c(*)c(*)c2c(=O)c1-c1c(*)c(*)c(*)c(*)c1*
- UDP-alpha-D-glucose [UDP-α-D-glucose(2−)]: CHEBI:58885; formula C15H22N2O17P2, charge -2; SMILES O=c1ccn([C@@H]2O[C@H](COP(=O)([O-])OP(=O)([O-])O[C@H]3O[C@H](CO)[C@@H](O)[C@H](O)[C@H]3O)[C@@H](O)[C@H]2O)c(=O)[nH]1
Right side:
- a 7-hydroxyisoflavone 7-O-beta-D-glucoside [7-hydroxyisoflavones 7-O-β-D-glucoside]: CHEBI:140301; formula C21H11O8R9, charge 0; SMILES *c1oc2c(*)c(O[C@@H]3O[C@H](CO)[C@@H](O)[C@H](O)[C@H]3O)c(*)c(*)c2c(=O)c1-c1c(*)c(*)c(*)c(*)c1*
- UDP [UDP(3−)]: CHEBI:58223; formula C9H11N2O12P2, charge -3; SMILES O=c1ccn([C@@H]2O[C@H](COP(=O)([O-])OP(=O)([O-])[O-])[C@@H](O)[C@H]2O)c(=O)[nH]1
- H(+) [hydron]: CHEBI:15378; formula H, charge 1; SMILES [H+]
Reaction SMILES (left to right): *C1=C(*)C(*)=C(/C2=C(\*)OC3=C(*)C(O)=C(*)C(*)=C3C2=O)C(*)=C1*.O=C1C=CN([C@@H]2O[C@H](COP(=O)([O-])OP(=O)([O-])O[C@H]3O[C@H](CO)[C@@H](O)[C@H](O)[C@H]3O)[C@@H](O)[C@H]2O)C(=O)N1>>*C1=C(*)C(*)=C(/C2=C(\*)OC3=C(*)C(O[C@@H]4O[C@H](CO)[C@@H](O)[C@H](O)[C@H]4O)=C(*)C(*)=C3C2=O)C(*)=C1*.O=C1C=CN([C@@H]2O[C@H](COP(=O)([O-])OP(=O)([O-])[O-])[C@@H](O)[C@H]2O)C(=O)N1.[H+]
Status: approved, chemically balanced.
Gene Ontology function: GO:0050004 isoflavone 7-O-glucosyltransferase activity
Cross-references: MetaCyc ISOFLAVONE-7-O-GLUCOSYLTRANSFERASE-RXN; KEGG R07332
General form of 4 reaction(s):
- formononetin + UDP-alpha-D-glucose = ononin + UDP (RHEA:17497)
- biochanin A + UDP-alpha-D-glucose = biochanin A 7-O-beta-D-glucoside + UDP + H(+) (RHEA:55416)
- daidzein + UDP-alpha-D-glucose = daidzein 7-O-beta-D-glucoside + UDP (RHEA:56048)
- genistein + UDP-alpha-D-glucose = genistein 7-O-beta-D-glucoside + UDP + H(+) (RHEA:56056)

Enzymes curated in Swiss-Prot (5 proteins, 4 organisms):
- Glycine max (Soybean) (Glycine hispida): GmIF7GT1, Isoflavone 7-O-glucosyltransferase 1 (A6BM07; experimental; PMID:17565994)
- Homo sapiens (Human): UGT3A2, UDP-glycosyltransferase 3A2 (Q3SY77; experimental; PMID:21088224)
- Pueraria montana var. lobata (Kudzu vine) (Pueraria lobata): UGT1, UDP-glycosyltransferase 1 (A0A067YB04; experimental; PMID:24700248); UGT13, UDP-glycosyltransferase 13 (A0A067YBQ3; experimental; PMID:24700248)
- Mus musculus (Mouse): Ugt3a2, UDP-glycosyltransferase 3A2 (Q8JZZ0; by similarity)

Literature: PMID:6458246
